mmu-miR-709
Mus musculus, miRTarBase

Content: experimentally tested microRNA to target interactions; genes are those of the organism named

Repressed targets with strong evidence (7):
- Ctcfl (CCCTC-binding factor like): Luciferase reporter assay, qRT-PCR, Western blot; PMID 19029807
- Gsk3b (glycogen synthase kinase 3 beta): Luciferase reporter assay, Western blot; PMID 27232654
- Egr2 (early growth response 2): Luciferase reporter assay, Microarray; PMID 22792185
- Myc (Myc proto-oncogene, bHLH transcription factor): Luciferase reporter assay (site CAGCCAUAAUUUUAACUGCCUCA); PMID 21464222
- Jun (Jun proto-oncogene, AP-1 transcription factor subunit): Luciferase reporter assay, Microarray; PMID 22792185
- Akt1 (Akt serine/threonine kinase 1): Luciferase reporter assay (site CAGCCAUAAUUUUAACUGCCUCA, GUACCCUGGGAGCGCCUGCCUCA); PMID 21464222
- Sox2 (SRY (sex determining region Y)-box 2): Luciferase reporter assay, Microarray; PMID 22792185

Weak evidence from HITS-CLIP, PMID 19536157 (1):
- Wdr89 (WD repeat domain 89)

Weak evidence from HITS-CLIP, PMID 21258322 (235):
Fbxo43, Cnnm3, Ppm1k, Tubb5, Rac2, Dynll1, Dennd2c, Man2a2, Rbfox2, Bach2, Ggcx, Thap2, Sco1, Sf3a1, Cdk7, Ces1g, Efr3b, Cd93, Birc5, Pin1, Cep72, Mrpl35, Ccdc157, Galntl6, Mdc1,
Wdr25, Isg20l2, Xkr8, Gal3st3, Smim7, Homer2, Fadd, Cyb5d2, Tmx4, Ldlrad2, Ttll1, Gga2, Prr23a3, Dync1li2, Ufd1, Dis3l, Mapre1, Ncf2, Slc15a1, Ston2, Cfap141, Rmi2, Oxsm, Iws1, Stxbp5l,
Airim, Psmb11, Rnd1, Trmt10a, Tapbp, Aco1, Pdxk, Rab39a, Sppl2a, Rbm34, Tnfrsf26, Bpnt1, Sgms2, C5ar2, Acot2, Rhoh, Cbfa2t2, Rbm11, Mmachc, Sgk3, Cd2bp2, Npat, Gngt1, Cts8, Siral2,
Acer1, Slc60a1, Gls, Mrps24, Plin3, Gdpgp1, Abcc9, Plpp3, Ccdc127, Zfp874b, Rrp1b, Ttc19, Inpp5e, Polr1b, Trub1, Rheb, Chml, Slc35e2, Noc4l, Kif15, Pum3, Ercc6, Tmem44, Gata5, Gk5,
Tspan31, Kcnk6, Zfp612, Cbln3, Syt15, BC024139, Slc2a4, Btn2a2, Cds2, Dzip1l, Dnajc18, Ttc23, Tmem263, Fam219b, Nrcam, Il17rd, Prdm9, 2810021J22Rik, Zfp444, Tspan13, Ift56, Tbx20, 4930519G04Rik, Hnrnpc, Rasl12,
Cdr2l, Senp5, Trp53rkb, Dync1li1, Sema4b, Tigd3, 2010315B03Rik, Cwc25, Zmat3, Slc11a2, Zfp830, A430033K04Rik, Paxip1, Zdhhc3, Slc28a3, Pttg1, Osbpl8, Vamp3, Nkiras1, Spib, Slc25a51, Stx17, Hsd17b7, Git2, Cdan1,
Pctp, Lrrc58, Mga, Epb42, Dhx37, Zfp382, Nucleolin, Fnip2, Glt8d1, Gje1, Hacd3, Helb, Svopl, Tle2, Cdnf, Ca5b, Exoc8, Nop16, Zfp385c, Ptk6, Knop1, Ranbp3l, Tln2, Ccdc116, Col8a1,
Ripor2, Adat1, Mbd4, Smco1, Eif2b1, Supt7l, Eno2, Arhgap19, Azi2, Rigi, Mzt1, Zfp26, Kalrn, Dnase2a, Fitm2, Ncbp3, Zfp446, Zfp933, Apod, Zfp365, Elovl7, Zfp113, Polr3gl, Mtcl2, Limd2,
Slc25a42, Exosc4, Tbl1xr1, Gnl3l, Zfp558, Commd8, Ostf1, Syt12, Ucp2, Bloc1s3, Ajuba, Trim36, Zbtb8b, Zfp780b, Akap8, Dqx1, Tceanc, B4galnt2, Afap1, Smad9, Nol10, Gpr157, Smtnl2, Apold1, Rbms2,
Med18, Dffb, Mcm5, Agl, Pnpla3, Zfp459, Luc7l2, Ca8, Nploc4, Ddhd2

Weak evidence from HITS-CLIP, PMID 23142080 (7):
- Dpy19l1 (dpy-19 like C-mannosyltransferase 1)
- Itgb6 (integrin beta 6)
- Npas3 (neuronal PAS domain protein 3)
- Parp3 (poly (ADP-ribose) polymerase family, member 3)
- Shisa7 (shisa family member 7)
- Tesmin (testis expressed metallothionein like)
- Tns1 (tensin 1)

Weak evidence from HITS-CLIP, PMID 25083871 (19):
- Sfxn2 (sideroflexin 2)
- Mrpl57 (mitochondrial ribosomal protein L57)
- Ptpn7 (protein tyrosine phosphatase, non-receptor type 7)
- Fbxo30 (F-box protein 30)
- Mrpl40 (mitochondrial ribosomal protein L40)
- Tnfrsf10b (tumor necrosis factor receptor superfamily, member 10b)
- Pfas (phosphoribosylformylglycinamidine synthase (FGAR amidotransferase))
- Pde4c (phosphodiesterase 4C, cAMP specific)
- Atf1 (activating transcription factor 1)
- Slc3a2 (solute carrier family 3 (activators of dibasic and neutral amino acid transport), member 2)
- Rcor3 (REST corepressor 3)
- Nmrk2 (nicotinamide riboside kinase 2)
- Scn2b (sodium channel, voltage-gated, type II, beta)
- Stat1 (signal transducer and activator of transcription 1)
- Neu3 (neuraminidase 3)
- Ptprb (protein tyrosine phosphatase receptor type B)
- Espnl (espin-like)
- Hmgb2 (high mobility group box 2)
- Sms (spermine synthase)
